AMP biosynthesis via salvage pathway in Acinetobacter baumannii (strain ATCC 17978 / DSM 105126 / CIP 53.77 / LMG 1025 / NCDC KC755 / 5377)

Class: Purine metabolism

Sub-pathway: AMP from ADP
Step 1 of 1: Adenylate kinase, gene adk (A1S_1023), UniProt A3M3G1, EC 2.7.4.3
  AMP + ATP = 2 ADP [RHEA:12973]
  Location: Cytoplasm
  Function: Catalyzes the reversible transfer of the terminal phosphate group between ATP and AMP. Plays an important role in cellular energy homeostasis and in adenine nucleotide metabolism.
  Evidence for the pathway: by sequence model
